# D-sorbitol/glycerol dehydrogenase (acceptor) large subunit
KEGG ortholog K08261
Symbol: sldA
EC: 1.1.99.21, 1.1.99.22

Reactions catalysed:
- D-Sorbitol + FAD <=> FADH2 + L-Sorbose (R02925)

Pathways:
- Fructose and mannose metabolism (map00051)
- Glycerolipid metabolism (map00561)
- Metabolic pathways (map01100)
- Biosynthesis of secondary metabolites (map01110)

Functional classification:
- Enzymes > 1. Oxidoreductases > 1.1  Acting on the CH-OH group of donors > 1.1.99  With unknown physiological acceptors > 1.1.99.21  D-sorbitol dehydrogenase (acceptor)

Cross-references:
- GO: 0047833
